HLA-DRB5 (Homo sapiens): relations recorded in Comparative Toxicogenomics Database

HLA-DRB5 is affected by Arsenic [PMID 27838757]; aflatoxin B1 [PMID 32234424]; benzo[a]pyrene [PMID 27901495, 32234424]; cisplatin [PMID 21791302]; cytarabine [PMID 21198554]; panobinostat [PMID 21791302]; perfluorobutyric acid [PMID 36251517]; perfluorooctanoic acid [PMID 18804290, 36251517]; polychlorobiphenyl [PMID 21334430]; propanal [PMID 26079696]; sodium arsenite [PMID 29301061]; sulforaphane [PMID 26833863]; tamibarotene [PMID 17229644]; temozolomide [PMID 31758290]; valproic acid [PMID 29154799]; zoledronic acid [PMID 24714768].